Pathway figure: In the examples presented by [,], gene expression data are used to define the upper limit for fluxes across reactions catalyzed by that gene
Paper: Machine Learning Methods for Analysis of Metabolic Data and Metabolic Pathway Modeling. Miroslava Cuperlovic-Culf. Metabolites. 2018 Mar;8(1):4. PMC5875994, F4
Possible Homo sapiens genes, matched automatically to the figure's text: TRPV1, FBXO3, DCSTAMP

Caption: In the examples presented by [,], gene expression data are used to define the upper limit for fluxes across reactions catalyzed by that gene. Further flux optimization is subsequently possible with different methods including machine learning, as shown in .
